MNXR202731: reaction in the MetaNetX namespace

Reaction: [4-(deca-1,8-diyl)-2,5-dioxo-2,5-dihydro-3-furanyl]acetate (MNXM1379881) + 2 H2O (WATER) = (4E,11E)-2-hydroxytrideca-4,11-dien-1,2,3-tricarboxylate (MNXM1379900) + 2 H(+) (MNXM1)
Mass and charge balanced.
Compounds:
- [4-(deca-1,8-diyl)-2,5-dioxo-2,5-dihydro-3-furanyl]acetate (MNXM1379881; chebi:197420), C16H19O5, charge -1, SMILES C/C=C/CCCCC/C=C/C1=C(CC(=O)[O-])C(=O)OC1=O
- H2O (WATER; mnx:WATER), H2O, charge 0, SMILES [H]O[H]
- (4E,11E)-2-hydroxytrideca-4,11-dien-1,2,3-tricarboxylate (MNXM1379900; chebi:197445), C16H21O7, charge -3, SMILES C/C=C/CCCCC/C=C/C(C(=O)[O-])C(O)(CC(=O)[O-])C(=O)[O-]
- H(+) (MNXM1; mnx:PROTON), H, charge 1, SMILES [H+]

The same reaction in each source database:
- Rhea 77755: (4E,11E)-2-hydroxytrideca-4,11-dien-1,2,3-tricarboxylate + 2 H(+) = [4-(deca-1,8-diyl)-2,5-dioxo-2,5-dihydro-3-furanyl]acetate + 2 H2O
